# blocked early in transport 1
KEGG ortholog K08504
Symbol: BET1

Pathways
* SNARE interactions in vesicular transport (map04130)

Diseases
* Congenital muscular dystrophies (CMD/MDC) (H00590)

Functional classification
* KEGG Orthology (KO) > Brite Hierarchies > Protein families: genetic information processing > Membrane trafficking
* Membrane trafficking > SNARE > SNAP-25[C] (Qc) > Bet1

Genes in model organisms
* Homo sapiens (human): BET1, BET1L
* Mus musculus (house mouse): Bet1, Bet1l
* Drosophila melanogaster (fruit fly): Bet1
* Caenorhabditis elegans (nematode): nbet-1
* Saccharomyces cerevisiae (budding yeast): BET1
* Arabidopsis thaliana (thale cress): BS14A, ATBET12
* Rattus norvegicus (rat): Bet1, Bet1l
* Danio rerio (zebrafish): bet1, bet1l
* Schizosaccharomyces pombe (fission yeast): bet1
* Oryza sativa japonica (Japanese rice): 4331172, 4346340

References
* Dascher C et al. Identification and structure of four yeast genes (SLY) that are able to suppress the functional loss of YPT1, a member of the RAS superfamily. Mol Cell Biol 11:872-85 (1991) PMID:1990290
